Pathway: L-lysine biosynthesis via DAP pathway
Organism: Christiangramia forsetii (strain DSM 17595 / CGMCC 1.15422 / KT0803) (Gramella forsetii)

Class: Amino-acid biosynthesis

Sub-pathway: (S)-tetrahydrodipicolinate from L-aspartate
Step 3 of 4: 4-hydroxy-tetrahydrodipicolinate synthase, gene dapA (GFO_0647), UniProt A0LZ30, EC 4.3.3.7
  L-aspartate 4-semialdehyde + pyruvate = (2S,4S)-4-hydroxy-2,3,4,5-tetrahydrodipicolinate + H2O + H(+) [RHEA:34171]
  Location: Cytoplasm
  Function: Catalyzes the condensation of (S)-aspartate-beta-semialdehyde [(S)-ASA] and pyruvate to 4-hydroxy-tetrahydrodipicolinate (HTPA).
  Evidence for the pathway: by sequence model
Step 4 of 4: 4-hydroxy-tetrahydrodipicolinate reductase, gene dapB (GFO_0803), UniProt A0LZI4, EC 1.17.1.8
  (S)-2,3,4,5-tetrahydrodipicolinate + NAD(+) + H2O = (2S,4S)-4-hydroxy-2,3,4,5-tetrahydrodipicolinate + NADH + H(+) [RHEA:35323]
  (S)-2,3,4,5-tetrahydrodipicolinate + NADP(+) + H2O = (2S,4S)-4-hydroxy-2,3,4,5-tetrahydrodipicolinate + NADPH + H(+) [RHEA:35331]
  Location: Cytoplasm
  Function: Catalyzes the conversion of 4-hydroxy-tetrahydrodipicolinate (HTPA) to tetrahydrodipicolinate.
  Evidence for the pathway: by sequence model
